Relations of Homo sapiens RNU5F-1 in Comparative Toxicogenomics Database, through Pathway Commons

RNU5F-1 is affected by Aflatoxin B2 alpha [PMID 30157460]; Dasatinib [PMID 20579391]; Lactic Acid [PMID 30851411]; N-Nitrosopyrrolidine [PMID 32234424]; aflatoxin B1 [PMID 30157460]; benzo[a]pyrene [PMID 30157460]; benzo[e]pyrene [PMID 30157460]; methapyrilene [PMID 30157460]; potassium chromate [PMID 22714537].